A human disease entry

[Genes]
  NRAS (NRAS proto-oncogene, GTPase)
  PIK3CA (phosphatidylinositol-4,5-bisphosphate 3-kinase catalytic subunit alpha)
  FGFR3 (fibroblast growth factor receptor 3)
  HRAS (HRas proto-oncogene, GTPase)

[Pathways]
  PI3K-Akt signaling pathway (hsa04151)

[Networks]
  PI3K signaling (nt06530)

This disease is Epidermal nevus.
KEGG disease H02627
Also called: Sebaceous nevus
Category: Congenital malformation

Epidermal nevus is hamartomatous lesions derived from the epidermis and/or adnexal structures of the skin. It is often present at birth or within the first few years of life.

[Classification]
  Human diseases in ICD-11 classification > 20 Developmental anomalies > Structural developmental anomalies primarily affecting one body system > Structural developmental anomalies of the skin > Developmental hamartomata of the epidermis and epidermal appendages > LC00  Keratinocytic epidermal hamartoma
  Pathway-based classification of diseases > Signal transduction > nt06530  PI3K signaling

[Cross-references]
  ICD-11: LC00.0
  MeSH: C580062
  OMIM: 162900

[References]
  Garcias-Ladaria J et al. Epidermal Nevi and Related Syndromes -- Part 1: Keratinocytic Nevi. Actas Dermosifiliogr (Engl Ed) 109:677-686 (2018) doi:10.1016/j.ad.2018.05.005
  Hafner C et al. Keratinocytic epidermal nevi are associated with mosaic RAS mutations. J Med Genet 49:249-53 (2012) PMID:22499344 [NRAS]
  Hafner C et al. Oncogenic PIK3CA mutations occur in epidermal nevi and seborrheic keratoses with a characteristic mutation pattern. Proc Natl Acad Sci U S A 104:13450-4 (2007) PMID:17673550 [PIK3CA]
  Hafner C et al. Mosaicism of activating FGFR3 mutations in human skin causes epidermal nevi. J Clin Invest 116:2201-2207 (2006) PMID:16841094 [FGFR3]
  Hafner C et al. HRAS mutation mosaicism causing urothelial cancer and epidermal nevus. N Engl J Med 365:1940-2 (2011) PMID:22087699 [HRAS]
